Source: MetaCyc pathway diagram

Processes:
1. O2 + 2,3-dihydroxybenzoate => H+ + 3-carboxy-2-hydroxymuconate semialdehyde
   catalysed by: DhbA; CmtC
2. 3-carboxy-2-hydroxymuconate semialdehyde + H+ => CO2 + HMS
   catalysed by: DhbB
3. NAD+ + H2O + HMS => 2 H+ + NADH + (2Z,4E)-2-hydroxyhexa-2,4-dienedioate
   catalysed by: PraB; 2-hydroxymuconate 6-semialdehyde dehydrogenase (inhibited by iodoacetate, p-chloromercuribenzoate, Zn2+, N-ethylmaleimide, Cu2+, Hg2+); XylG
4. (2Z,4E)-2-hydroxyhexa-2,4-dienedioate <=> (3E)-2-oxohex-3-enedioate
   catalysed by: PraC; 4-oxalocrotonate tautomerase (inhibited by oxaloacetate, iodoacetate, Mg2+, p-chloromercuribenzoate, Zn2+, K+, 2-oxopent-4-enoate, tiron, 2-oxovalerate, Ca2+, Mn2+); CnbG; XylH
5. (3E)-2-oxohex-3-enedioate + H+ => (2Z)-2-hydroxypenta-2,4-dienoate + CO2
   catalysed by: 2-oxo-3-hexenedioate decarboxylase (needs or is activated by Mg2+) (inhibited by p-chloromercuribenzoate, Mn2+, Co2+, ferricyanide, N-ethylmaleimide, Fe2+, tiron, iodoacetate); PraD; AmnE (needs or is activated by Mn2+, Mg2+) (inhibited by Cu2+, Ag+, Fe2+, Fe3+); CnbF; NbaG; XylI

This is the pathway 2,3-dihydroxybenzoate degradation

Identifier: PWY-7480
